Relations of Homo sapiens POP5 in Comparative Toxicogenomics Database, through Pathway Commons
Pathway Commons computed the links between genes from records about chemicals. Many just mean that two genes share a chemical or a treatment in the cited papers.

POP5 has its expression controlled by PIK3CA [PMID 20453058].
POP5 has its state changed by AQP7 [PMID 11972053, 32406909]; AQP9 [PMID 11972053, 19341753, 32406909]; AS3MT [PMID 28537708, 32406909]; CTSL [PMID 23968587, 32406909]; GSTO1 [PMID 16930657, 32406909]; PNP [PMID 12928150, 19248796, 32406909]; SLCO1B1 [PMID 16479312, 32406909].
POP5 is affected by (-)-epigallocatechin 3-gallate [PMID 22079256]; FR900359 [PMID 37730182]; N(alpha)-methyl-L-tryptophan [PMID 31054353]; Resveratrol [PMID 23557933]; Zinc deficiency [PMID 22171008]; acrylamide [PMID 32763439]; aristolochic acid A [PMID 33212167]; arsenite(3-) [PMID 32406909]; bisphenol A [PMID 25047013, 25181051, 29275510, 30816183, 32528016, 34947998]; cisplatin [PMID 27392435]; cobalt dichloride [PMID 19376846]; copper(II) sulfate [PMID 19549813]; cyclosporin A [PMID 20106945, 25562108]; deguelin [PMID 33512557]; dexamethasone [PMID 25047013]; dicrotophos [PMID 28302478]; dioxygen [PMID 26516004]; diuron [PMID 35967413]; hydralazine [PMID 17183730]; isobutanol [PMID 29432896]; leflunomide [PMID 28988120]; phenobarbital [PMID 19159669]; picoxystrobin [PMID 33512557]; potassium chromate [PMID 22079256]; rotenone [PMID 33512557].
POP5 is affected by testosterone [PMID 33359661]; urethane [PMID 28818685]; valproic acid [PMID 17183730, 19101580, 23179753, 25192806, 25979313]; vorinostat [PMID 27188386].
POP5 is in a complex with G3BP1.